SynGO synapse annotation of Farp1
Organism: Rattus norvegicus
Type: Gene Ontology causal activity model
Rationale: Fig.6A,B shows that manipulating the expression level of Farp1 in postsynaptic neurons acts across synapses to regulate the intensity of the active zone marker bassoon at the presynaptic inputs these postsynaptic neurons receive. Fig.6C shows that this retrograde trans-synaptic effect of Farp1 depends on SynCAM 1. These results support that postsynaptic Farp1 can modulate the composition of presynaptic active zones.. Experimental description: 1/11/2017 Pim - Cells: "Primary hippocampal neurons were dissected at P0 from rats or SynCAM 1 KO mice" Cells in Fig.6 are rat (panel A/B) and mouse (panel C/D). - The overexpressed Farp1 protein is of rat species: "To generate a plasmid for the expression of Farp1, the full-length coding sequence was amplified from a rat brain P11 cDNA library" - Mouse annotation can also be made.

Annotated activities:
1. activity of Farp1 [RNAi, cell-based assay, confocal microscopy, over expression analysis: PMID 23209303]
   part of: retrograde trans-synaptic signaling by trans-synaptic protein complex (occurs in glutamatergic synapse (part of hippocampal formation)) [PMID 23209303]

Gene products: Farp1